GTF2A2 (general transcription factor IIA, 2, 12kDa)
Signalling relations curated in SPIKE. Organism: Homo sapiens.

Member of: TFIIA (complex)
Interacts with: TBPL1 (IP) [PMID 16189514, 17353931]; GTF2A2 [PMID 8626665]; GTF2A2 [PMID 8626665]; HSF1 (IP) [PMID 16189514]; TBP (IP) [PMID 7724559, 16713569]; GTF2A1 [PMID 8626665]; FOXM1 [PMID 16965535]